Caption: Potential assembly pathway for the Myddosome.
Paper: An Oligomeric Signaling Platform Formed by the Toll-like Receptor Signal Transducers MyD88 and IRAK-4. Precious G. Motshwene, et al. J Biol Chem. 2009 Sep 11;284(37):25404-25411. PMC2757241, F5
Pathway figure: Potential assembly pathway for the Myddosome
